An enzyme

## Reaction
* L-threonine = glycine + acetaldehyde

## Reactions in KEGG
* L-Threonine <=> Glycine + Acetaldehyde (R00751)

## Substrates
* L-threonine

## Products
* glycine; acetaldehyde

## Pathways
* Glycine, serine and threonine metabolism (map00260)

The enzyme described above: L-threonine aldolase
EC 4.1.2.5
Class: Lyases > Carbon-carbon lyases > Aldehyde-lyases
Systematic name: L-threonine acetaldehyde-lyase (glycine-forming)
Also called: L-threonine acetaldehyde-lyase

## Comment
* A pyridoxal-phosphate protein. This enzyme is specific for L-threonine and can not utilize L-allo-threonine. Different from EC 4.1.2.49, L-allo-threonine aldolase, and EC 4.1.2.48, low-specificity L-threonine aldolase.

## History
* EC 4.1.2.5 created 1961, deleted 1972, reinstated 1976, modified 2011

## References
* Dainty RH. Purification and properties of threonine aldolase from Clostridium pasteurianum. Biochem J 117:585-92 (1970) PMID:5419751
* KARASEK MA and GREENBERG DM. Studies on the properties of threonine aldolases. J Biol Chem 227:191-205 (1957) PMID:13449064
